An enzyme

## Reaction
  (1) 2,4',7-trihydroxyisoflavanone = daidzein + H2O
  (2) 2,4',5,7-tetrahydroxyisoflavanone = genistein + H2O

## Reactions in KEGG
  2-Hydroxy-2,3-dihydrogenistein <=> Genistein + H2O (R06793)
  2,7-Dihydroxy-4'-methoxyisoflavanone <=> Formononetin + H2O (R07723)
  2,7,4'-Trihydroxyisoflavanone <=> Daidzein + H2O (R07317)

## Substrates
  2,4',7-trihydroxyisoflavanone; 2,4',5,7-tetrahydroxyisoflavanone

## Products
  daidzein; H2O; genistein

## Pathways
  Isoflavonoid biosynthesis (map00943)
  Metabolic pathways (map01100)
  Biosynthesis of secondary metabolites (map01110)

Name of this enzyme: 2-hydroxyisoflavanone dehydratase
EC 4.2.1.105
Class: Lyases > Carbon-oxygen lyases > Hydro-lyases
Systematic name: 2,4',7-trihydroxyisoflavanone hydro-lyase (daidzein-forming)
Also called: 2,7,4'-trihydroxyisoflavanone hydro-lyase; 2,7,4'-trihydroxyisoflavanone hydro-lyase (daidzein-forming)

## Comment
  Catalyses the final step in the formation of the isoflavonoid skeleton. The reaction also occurs spontaneously.

## Orthologs
  2-hydroxyisoflavanone dehydratase (HIDH, K13258)

## History
  EC 4.2.1.105 created 2004, modified 2013

## References
  Hakamatsuka T et al. Purification of 2-hydroxyisoflavanone dehydratase from the cell cultures of Pueraria lobata. Phytochemistry 49:497-505 (1998)
